D-Trehalose dihydrate (cpd30672) in ModelSEED biochemistry

Synonyms: D-(+)-Trehalose dihydrate

Formed in:
- D-Trehalose dihydrate [inside] <=> D-Trehalose dihydrate [outside] (rxn39190)